SynGO synapse annotation of Kcnc2
Organism: Rattus norvegicus
Type: Gene Ontology causal activity model
Rationale: Ion channel function is shown by expressing channels in CHO cells. rule: NAS_MFCC-BP rationale: Protein has voltage-gated ion channel activity and is localized in the presynaptic membrane (show with high-resolution technique). The inference to term 'voltage-gated ion channel activity involved in regulation of presynaptic membrane potential (GO:0099508)' is trivial and non-controversial. Pinf_CC: [P22462] SyNGO ID 170 (PMID:10531438, EM). Experimental description: Study is done with channels expressed in Chinese hamster ovary (CHO) cells. All antibody studies in this paper are on rat. I assume that they use therefore the rat-gene to express in the CHO's. See MM p.1513: The peptides correspond to a sequence present in the constant region of the rat and mouse Kv3.2 proteins, respectively (residues 171-189 plus an N-terminal cysteine added to facilitate coupling), before the first membrane-spanning domain in an area not conserved among different... 22/2/2017 Pim: -Species traced back to **rat** via PMID:7643197 --> PMID:2367536 --> literal excerpt: "We report the cloning of RKShIIIA, a cDNA encoding a K+ channel sequence expressed in **rat** brain"
Gene products: Kcnc2

Annotated activities:
1. voltage-gated monoatomic ion channel activity involved in regulation of presynaptic membrane potential, enabled by Kcnc2 [PMID 10482766]